Candidate Homo sapiens genes, from OCR of the figure and alias matching: ACACB, ACACA, SCD, FASN

Caption: Phospholipid remodeling in proliferating cells. The scheme shows the fluxes of fatty acids in glycerolipid synthesis and the assumed involvement of storage lipids in the remodeling of membranes. FA are either incorporated into phospholipids for membrane biogenesis or into triacylglycerol for storage. Both membrane and storage lipids are subject to turnover during growth, resulting in an acyl-CoA pool that is fed by de novo synthesis, lipolysis of TAG, and phospholipase B action on phospholipids. In yeast, FA from phospholipids can also be directly incorporated into storage lipids by PC:diacylglycerol transferase activity and diacylglyerol derived from the first step of TAG lipolysis may directly serve as a substrate for synthesis of PE and PC in the Kennedy pathway or for the DAG kinase to generate phosphatidic acid (see main text for details).
Paper: Yeast and cancer cells – common principles in lipid metabolism. Klaus Natter, et al. Biochim Biophys Acta. 2013 Feb;1831(2):314-326. PMC3549488, F3
Pathway figure: Phospholipid remodeling in proliferating cells
